hbaa1 (ZFIN:ZDB-GENE-980526-79)
Organism: Danio rerio
Type: Gene Ontology causal activity model

Annotated activities:
- hbaa1 acts causally upstream of or within response to hypoxia [direct assay: PMID 16709914]